Drug: Lomefloxacin (USAN)
KEGG drug D02318

[Properties]
Formula: C17H19F2N3O3
Exact mass: 351.1394
Mol weight: 351.35

[Efficacy]
Antibacterial, Nucleic acid biosynthesis inhibitor

[Targets]
DNA gyrase

[Class]
Antibacterial
DG01550  Quinolone
DG01549  Fluoroquinolone

[Classification]
Anatomical Therapeutic Chemical (ATC) classification > J ANTIINFECTIVES FOR SYSTEMIC USE > J01 ANTIBACTERIALS FOR SYSTEMIC USE > J01M QUINOLONE ANTIBACTERIALS > J01MA Fluoroquinolones > J01MA07 Lomefloxacin
Anatomical Therapeutic Chemical (ATC) classification > S SENSORY ORGANS > S01 OPHTHALMOLOGICALS > S01A ANTIINFECTIVES > S01AE Fluoroquinolones > S01AE04 Lomefloxacin
Drug groups > Antibacterial > DG01550  Quinolone > DG01549  Fluoroquinolone > DG00621  Lomefloxacin
Antimicrobials > Antibacterials > Nucleic acid synthesis inhibitor > Fluoroquinolone

[Comment]
Same as: C07078
ATC code: J01MA07 S01AE04
Chemical structure group: DG00621
Product (DG00621): D00873<JP>

[Cross-references]
CAS: 98079-51-7
PubChem: 7849377
ChEBI: 116278
LigandBox: D02318
NIKKAJI: J135.046C
